probable acyl-CoA dehydrogenase (PA3593)

Organism: Pseudomonas aeruginosa PAO1
Location: Cytoplasmic
General function: oxidation-reduction process, metabolic process
Specific function: oxidoreductase activity, acting on the CH-CH group of donors, acyl-CoA dehydrogenase activity

Reactions
a 2,3,4-saturated fatty acyl CoA + an oxidized electron-transfer flavoprotein + H+ => a trans-2-enoyl-CoA + a reduced electron-transfer flavoprotein

Gene Ontology
Function: oxidoreductase activity, acting on the CH-CH group of donors; acyl-CoA dehydrogenase activity
Process: oxidation-reduction process; metabolic process